MNXR203718: reaction in the MetaNetX namespace

Reaction: diphosphate + L-tryptophanal + NADP(+) + AMP = H(+) + ATP + NADPH + L-tryptophan
Mass and charge balanced.
Compounds:
- diphosphate (MNXM11; chebi:33019), HO7P2, charge -3, SMILES [H]OP(=O)([O-])OP(=O)([O-])[O-]
- L-tryptophanal (MNXM1412580; chebi:233078), C11H13N2O, charge 1, SMILES [NH3+][C@H](C=O)CC1=CNC2=C1C=CC=C2
- NADP(+) (MNXM5; chebi:58349), C21H25N7O17P3, charge -3, SMILES NC(=O)C1=CC=C[N+]([C@@H]2O[C@H](COP(=O)([O-])OP(=O)([O-])OC[C@H]3O[C@@H](N4C=NC5=C4N=CN=C5N)[C@H](OP(=O)([O-])[O-])[C@@H]3O)[C@@H](O)[C@H]2O)=C1
- AMP (MNXM728294; chebi:456215), C10H12N5O7P, charge -2, SMILES NC1=NC=NC2=C1N=CN2[C@@H]1O[C@H](COP(=O)([O-])[O-])[C@@H](O)[C@H]1O
- H(+) (MNXM1; mnx:PROTON), H, charge 1, SMILES [H+]
- ATP (MNXM3; chebi:30616), C10H12N5O13P3, charge -4, SMILES NC1=NC=NC2=C1N=CN2[C@@H]1O[C@H](COP(=O)([O-])OP(=O)([O-])OP(=O)([O-])[O-])[C@@H](O)[C@H]1O
- NADPH (MNXM738702; chebi:57783), C21H26N7O17P3, charge -4, SMILES NC(=O)C1=CN([C@@H]2O[C@H](COP(=O)([O-])OP(=O)([O-])OC[C@H]3O[C@@H](N4C=NC5=C4N=CN=C5N)[C@H](OP(=O)([O-])[O-])[C@@H]3O)[C@@H](O)[C@H]2O)C=CC1
- L-tryptophan (MNXM741553; chebi:57912), C11H12N2O2, charge 0, SMILES [NH3+][C@@H](CC1=CNC2=C1C=CC=C2)C(=O)[O-]

The same reaction in each source database:
- Rhea 83479: L-tryptophan + NADPH + ATP + H(+) = L-tryptophanal + AMP + diphosphate + NADP(+)
